RXRG: pathway-derived functional interactions
Reactome functional interaction network. Organism: Homo sapiens.

- RXRG inhibits (-) [inhibition] RPS6KB1.
- RXRG inhibits (-) and is acted on by [activation, inhibition] AR.
- RXRG is acted on by [activation] AKT1, MAPK1, MAPK3, PRKCA, PRKCG.
- RXRG is functionally linked, without direction, to [same complex, shared input] BCL2, CRABP2, HDAC1, HDAC3, MED1, NCOR1, NCOR2, NR4A1, NRIP1, RARA, RARB, RARG, VDR.
- RXRG is functionally linked, without direction, to [same complex] NR1H2, NR1H3, NR1H4, PPARA, PPARD, PPARG.